# adenine phosphoribosyltransferase (Adenine phosphoribosyltransferase, apt, UniProt P69503)

Organism: Escherichia coli K-12
Cofactors: Magnesium
EC: 2.4.2.7
Copies in the complex: 2

## Function
Involved in adenine phosphoribosyltransferase activity. Catalyzes a salvage reaction resulting in the formation of AMP, that is energically less costly than de novo synthesis.

## Reactions catalysed
Adenine + Phosphoribosyl pyrophosphate => Pyrophosphate + Adenosine monophosphate